Trpc5 (MGI:MGI:109524)
Organism: Mus musculus
Type: Gene Ontology causal activity model

Annotated activities:
- Trpc5 has protein binding; input Enkur [physical interaction: PMID 15385169]